A compound

[Reactions]
Chitin(n+m) + Reduced acceptor + Oxygen <=> this compound + Chitin(m) + Acceptor + H2O (R11660, EC 1.14.99.53)

This compound is [(1->4)-N-Acetyl-beta-D-glucosaminyl]n-(1->4)-N-acetyl-2-deoxy-2-amino-D-glucono-1,5-lactone.
KEGG compound C21564
